Regulon: PspF regulon
Species: Desulfovibrio magneticus RS-1
Database: RegPrecise 3
Biological process: Phage shock response
Effector: PspA regulatory protein
Regulator family: Fis
Regulator locus tag: DMR_38340
Regulog: PspF - Desulfovibrionales
Regulator type: Transcription factor
Regulation mode: activator
Size: 2 genes in 1 operons
Method: comparative genomics reconstruction; positions are relative to the first gene's start codon

Regulated operons:
- pspA-pspB. Sites: CATGGCGATTTTCTCCAGT at -169 (score 5.1); TGTGGCGAAAAATACCAGT at -148 (score 5.1). Genes: pspA (DMR_38330): phage shock protein A; pspB (DMR_38320): phage shock protein B.
